# hypoxia-inducible factor-asparagine dioxygenase
EC 1.14.11.30
Class: Oxidoreductases > Acting on paired donors, with incorporation or reduction of molecular oxygen > With 2-oxoglutarate as one donor, and incorporation of one atom of oxygen into each donor
Systematic name: hypoxia-inducible factor-L-asparagine, 2-oxoglutarate:oxygen oxidoreductase (4-hydroxylating)
Also called: HIF hydroxylase

Reaction:
- hypoxia-inducible factor-L-asparagine + 2-oxoglutarate + O2 = hypoxia-inducible factor-(3S)-3-hydroxy-L-asparagine + succinate + CO2

Substrates:
- hypoxia-inducible factor-L-asparagine; 2-oxoglutarate; O2

Products:
- hypoxia-inducible factor-(3S)-3-hydroxy-L-asparagine; succinate; CO2

Comment:
- Contains iron, and requires ascorbate. Catalyses hydroxylation of an asparagine in the C-terminal transcriptional activation domain of HIF-alpha, the alpha subunit of the transcriptional regulator HIF (hypoxia-inducible factor), which reduces its interaction with the transcriptional coactivator protein p300. The requirement of oxygen for the hydroxylation reaction enables animals to respond to hypoxia.

Orthologs:
- hypoxia-inducible factor 1-alpha inhibitor (HIF hydroxylase) (HIF1AN, K18055): human HIF1AN

History:
- EC 1.14.11.30 created 2010

References:
- Mahon PC et al. FIH-1: a novel protein that interacts with HIF-1alpha and VHL to mediate repression of HIF-1 transcriptional activity. Genes Dev 15:2675-86 (2001) PMID:11641274
- Hewitson KS et al. Hypoxia-inducible factor (HIF) asparagine hydroxylase is identical to factor inhibiting HIF (FIH) and is related to the cupin structural family. J Biol Chem 277:26351-5 (2002) PMID:12042299
- Dann CE 3rd et al. Structure of factor-inhibiting hypoxia-inducible factor 1: An asparaginyl hydroxylase involved in the hypoxic response pathway. Proc Natl Acad Sci U S A 99:15351-6 (2002) PMID:12432100
- Lando D et al. Asparagine hydroxylation of the HIF transactivation domain a hypoxic switch. Science 295:858-61 (2002) PMID:11823643
- Koivunen P et al. Catalytic properties of the asparaginyl hydroxylase (FIH) in the oxygen sensing pathway are distinct from those of its prolyl 4-hydroxylases. J Biol Chem 279:9899-904 (2004) PMID:14701857
- Elkins JM et al. Structure of factor-inhibiting hypoxia-inducible factor (HIF) reveals mechanism of oxidative modification of HIF-1 alpha. J Biol Chem 278:1802-6 (2003) PMID:12446723
